Pathway: UMP biosynthesis via salvage pathway
Organism: Salmonella typhimurium (strain LT2 / SGSC1412 / ATCC 700720)

Class: Pyrimidine metabolism

Sub-pathway: UMP from uridine
Step 1 of 1: Uridine kinase, gene udk (STM2122), UniProt P67408, EC 2.7.1.48
  uridine + ATP = UMP + ADP + H(+) [RHEA:16825]
  cytidine + ATP = CMP + ADP + H(+) [RHEA:24674]
  Location: Cytoplasm
  Evidence for the pathway: by sequence model

Sub-pathway: uracil from uridine (phosphorylase route)
Step 1 of 1: Uridine phosphorylase, gene udp (STM3968), UniProt P0A1F6, EC 2.4.2.3
  uridine + phosphate = alpha-D-ribose 1-phosphate + uracil [RHEA:24388]
  Location: Cytoplasm
  Function: Catalyzes the reversible phosphorylytic cleavage of uridine to uracil and ribose-1-phosphate.

Sub-pathway: UMP from uracil
Step 1 of 1: Uracil phosphoribosyltransferase, gene upp (STM2498), UniProt P0A2M5, EC 2.4.2.9
  UMP + diphosphate = 5-phospho-alpha-D-ribose 1-diphosphate + uracil [RHEA:13017]
  Cofactors: Mg(2+)
  Regulation: Allosterically activated by GTP.
  Evidence for the pathway: by sequence model
